Pathway figure: ATM-Mediated Transcriptional and Developmental Responses to Gamma-rays in Arabidopsis .
Paper: ATM-Mediated Transcriptional and Developmental Responses to γ-rays in Arabidopsis . Lilian Ricaud, et al. PLoS One. 2007;2(5):e430. PMC1855986, Figure 9
Possible Homo sapiens genes, matched automatically to the figure's text: ATR, ATM, WEE1, CYCS

Caption: After IR, both the CDKF;1 pathway and WEE1 are regulated leading to inactive CDKA;1. WEE1, in addition to halting the basal transcription while disrupting in particular HDT/RBR/E2F complexes might specifically drive appropriate transcription as in human cells ; both are mediated by ATM. In addition, CDKF;1 is possibly deregulated, resulting in CDKA;1 inactivation. This might be promoted by stabilizing KRP6 by kinases, such as the AtMHK. Only KRP6 was upregulated after IR, however other KRPs might be involved. KRP6 might interact with CYCD3s or CYCD2-CDKs. In irradiated atm, transcription control might be lost due to misegulation of WEE1 and RBR/HDT and division of stem cells (white arrows) is promoted by deregulation of stem cell-maintaining RBR pathway, in addition to PAS2 deregulation and CDKF;1 misregulation. A competition between KRP/CYC/CDK and other regulators in stem cells might also lead to the differentiation of stem cells (green arrows) through ATM-dependent and independent (ATR, others) regulation of pre-existing factors at the time of IR . After ectopic division due to checkpoint abrogation, atm stem cells accumulated high amounts of unrepaired DNA and/or small amounts of DNA lesions that require ATM-Artemis-related DNA repair functions resulting in meristem consumption similar to irradiated human ataxia telangiectasia-cells. Dashed arrows indicate unknown regulators or pathways. Other regulators shown in were not shown and images are extracted from .
